SPTBN1: innate immunity interactions
Curated in InnateDB. Organism: Homo sapiens.

- GRK5 physically associates with SPTBN1 (physical association). pull down, epithelial cell, breast adenocarcinoma cell line, PMID 22952844